MIBiG BGC0001926: chrodrimanin B

Organism: Talaromyces verruculosus (NCBI taxon 198730)
Biosynthetic class: PKS
Locus: LC422696.1, positions 2244-30249
Annotation: completeness unknown, quality questionable.

Compounds
chrodrimanin B: C25H30O7, 442.1992 Da; SMILES C[C@@H]1[C@@H](C2=C(C(=CC3=C2C[C@H]4[C@]5(C=CC(=O)C([C@@H]5C[C@@H]([C@@]4(O3)C)O)(C)C)C)O)C(=O)O1)O; database ids pubchem:101565497

Genes, in cluster order
cdmA (BBG28480.1; 293 aa, - strand): 2-oxoglutarate/Fe(II)-dependent dioxygenase CdmA. predicted role: biosynthetic, additional; domains PhyH
cdmB (BBG28481.1; 578 aa, + strand): putative MFS toxin efflux pump CdmB. predicted role: transport
cdmC (BBG28482.1; 417 aa, + strand): acetyltransferase CdmC
cdmD (BBG28483.1; 307 aa, - strand): 2-oxoglutarate/Fe(II)-dependent dioxygenase CdmD. predicted role: biosynthetic, additional; domains PhyH
cdmE (BBG28484.1; 2592 aa, + strand): polyketide synthase CdmE. predicted role: biosynthetic; domain order PKS_KS(Iterative-KS) - PKS_AT - PKS_DH - cMT - PKS_ER - PKS_KR - PKS_PP
cdmF (BBG28485.1; 256 aa, + strand): short-chain dehydrogenase/reductase CdmF. predicted role: biosynthetic, additional
cdmG (BBG28486.1; 240 aa, - strand): terpene cyclase CdmG
cdmH (BBG28487.1; 325 aa, - strand): prenyltransferase CdmH. predicted role: biosynthetic, additional; domains ubiA
cdmI (BBG28488.1; 479 aa, + strand): flavin-dependent monooxygenase CdmI. predicted role: other
cdmJ (BBG28489.1; 517 aa, + strand): cytochrome P450 monooxygenase CdmJ. predicted role: biosynthetic, additional; domains p450

References: doi:10.1021/acs.orglett.8b03268